C3 (complement component 3)
Signalling relations curated in SPIKE. Organism: Homo sapiens.

- Upstream: CD55 inhibits (-) C3. Extracted automatically from Kegg XML filespath:hsa04610
- Upstream: F12 regulates (effect not stated) C3 by indirect. Extracted automatically from Kegg XML filespath:hsa04610
- Upstream: PLG regulates (effect not stated) C3 by indirect. Extracted automatically from Kegg XML filespath:hsa04610
- Upstream: CFI inhibits (-) C3. Extracted automatically from Kegg XML filespath:hsa04610
- Downstream: C3 activates (+) C5. Extracted automatically from Kegg XML filespath:hsa04610
- Downstream: C3 regulates (effect not stated) CR2 by indirect. Extracted automatically from Kegg XML filespath:hsa04610
- Downstream: C3 activates (+) C3AR1. Extracted automatically from Kegg XML filespath:hsa04610
- Downstream: C3 regulates (effect not stated) CR1 by indirect. Extracted automatically from Kegg XML filespath:hsa04610
- Interacts with: VHL (Y2H) [PMID 17145710]; ASF1B (Y2H) [PMID 17145710]; VSIG4 (Y2H) [PMID 17145710]